Pathway figure: MTOR signalling pathway: Structure, biological effects, and inhibitors [adapted from Saxton and Sabatini (2017) and Laplante and Sabatin (2012) (,)]
Paper: PI3K/AKT/mTOR signalling pathway involvement in renal cell carcinoma pathogenesis (Review). Daniela Miricescu, et al. Exp Ther Med. 2021 May;21(5):540. PMC8014975, F2

Caption: The mTOR signalling pathway: Structure, biological effects, and inhibitors [adapted from Saxton and Sabatini (2017) and Laplante and Sabatin (2012) (,)]. mTOR, mammalian target of rapamycin; DEPTOR, DEP-domain containing mTOR-interacting protein; PRAS40, proline-rich AKT substrate 40-kDa; mLST8, lethal mammalian with sec-13 protein 8; Raptor, regulatory-associated protein of TOR; Rictor, rapamycin insensitive companion of mTOR; mSIN1, stress-activated protein kinase-interacting protein 1.
